Organism: Mus musculus
Source: miRTarBase
Content: experimentally tested microRNA to target interactions; genes are those of the organism named

Weak evidence from HITS-CLIP聽, PMID 24038734 (1):
- Thbs1 (thrombospondin 1)

microRNA: hsa-miR-411-3p
